Curated chemical-gene interactions, Comparative Toxicogenomics Database (part 2 of 2)
Organism: Homo sapiens

- the compound results in increased cAMP biosynthetic process, in Skin, Fibroblasts (PMID 34070360)
- the compound results in decreased cell growth, in MCF-7 Cells (PMID 30529626)
- the compound results in decreased cell growth, in Breast, Cell Line, Tumor (PMID 30529626)
- [the compound results in increased cellular response to gamma radiation] which results in decreased cell growth, in MCF-7 Cells (PMID 30529626)
- [the compound results in increased cellular response to gamma radiation] which results in decreased cell growth, in Breast, Cell Line, Tumor (PMID 30529626)
- the compound results in decreased cell migration, in Stomach, Cell Line, Tumor (PMID 35732609)
- the compound results in decreased cell migration, in Prostate, Tumor Cells, Cultured (PMID 22246470)
- [Doxorubicin co-treated with the compound] results in decreased cell migration, in Brain, Cell Line, Tumor (PMID 35186504)
- the compound results in decreased cell population proliferation, in MCF-7 Cells (PMID 30529626)
- the compound results in decreased cell population proliferation, in Breast, Cell Line, Tumor (PMID 30529626)
- the compound results in decreased cell population proliferation, in Brain, Cell Line, Tumor (PMID 39084503)
- [the compound results in increased cellular response to gamma radiation] which results in decreased cell population proliferation, in MCF-7 Cells (PMID 30529626)
- [the compound results in increased cellular response to gamma radiation] which results in decreased cell population proliferation, in Breast, Cell Line, Tumor (PMID 30529626)
- [Doxorubicin co-treated with the compound] results in decreased cell population proliferation, in Brain, Cell Line, Tumor (PMID 35186504)
- immune checkpoint inhibitor BMS-1 promotes the reaction [the compound results in decreased cell population proliferation], in Brain, Cell Line, Tumor (PMID 39084503)
- the compound inhibits the reaction [[Oleic Acid affects cellular lipid metabolic process] which results in increased abundance of Lipids], in Hep G2 Cells (PMID 24286368)
- dorsomorphin inhibits the reaction [the compound inhibits the reaction [[Oleic Acid affects cellular lipid metabolic process] which results in increased abundance of Lipids]], in Hep G2 Cells (PMID 24286368)
- the compound inhibits the reaction [erastin results in decreased cellular metabolic process], in Kidney Tubules, Proximal, Cell Line, Transformed (PMID 38014886)
- [the compound results in increased cellular response to gamma radiation] which results in increased cellular response to DNA damage stimulus, in MCF-7 Cells (PMID 30529626)
- [the compound results in increased cellular response to gamma radiation] which results in increased cellular response to DNA damage stimulus, in Breast, Cell Line, Tumor (PMID 30529626)
- the compound results in increased cellular response to gamma radiation, in MCF-7 Cells (PMID 30529626)
- the compound results in increased cellular response to gamma radiation, in Breast, Cell Line, Tumor (PMID 30529626)
- [the compound results in increased cellular response to gamma radiation] which results in decreased expression of BCL2 protein, in MCF-7 Cells (PMID 30529626)
- [the compound results in increased cellular response to gamma radiation] which results in decreased expression of BCL2 protein, in Breast, Cell Line, Tumor (PMID 30529626)
- [the compound results in increased cellular response to gamma radiation] which results in decreased expression of NFE2L2 mRNA, in MCF-7 Cells (PMID 30529626)
- [the compound results in increased cellular response to gamma radiation] which results in decreased expression of NFE2L2 mRNA, in Breast, Cell Line, Tumor (PMID 30529626)
- [the compound results in increased cellular response to gamma radiation] which results in decreased expression of NFE2L2 protein, in MCF-7 Cells (PMID 30529626)
- [the compound results in increased cellular response to gamma radiation] which results in decreased expression of NFE2L2 protein, in Breast, Cell Line, Tumor (PMID 30529626)
- [the compound results in increased cellular response to gamma radiation] which results in increased expression of BAX protein, in MCF-7 Cells (PMID 30529626)
- [the compound results in increased cellular response to gamma radiation] which results in increased expression of BAX protein, in Breast, Cell Line, Tumor (PMID 30529626)
- [the compound results in increased cellular response to gamma radiation] which results in increased expression of H2AX protein, in MCF-7 Cells (PMID 30529626)
- [the compound results in increased cellular response to gamma radiation] which results in increased expression of H2AX protein, in Breast, Cell Line, Tumor (PMID 30529626)
- [the compound results in increased cellular response to gamma radiation] which results in increased lipid catabolic process, in MCF-7 Cells (PMID 30529626)
- [the compound results in increased cellular response to gamma radiation] which results in increased lipid catabolic process, in Breast, Cell Line, Tumor (PMID 30529626)
- [the compound results in increased cellular response to gamma radiation] which results in increased negative regulation of mitotic cell cycle, in MCF-7 Cells (PMID 30529626)
- [the compound results in increased cellular response to gamma radiation] which results in increased negative regulation of mitotic cell cycle, in Breast, Cell Line, Tumor (PMID 30529626)
- [the compound results in increased cellular response to gamma radiation] which results in increased reactive oxygen species biosynthetic process, in MCF-7 Cells (PMID 30529626)
- [the compound results in increased cellular response to gamma radiation] which results in increased reactive oxygen species biosynthetic process, in Breast, Cell Line, Tumor (PMID 30529626)
- [the compound results in decreased vascular endothelial growth factor production] inhibits the reaction [AGT protein results in increased cellular response to reactive oxygen species], in Aorta, Myocytes, Smooth Muscle (PMID 36731150)
- the compound inhibits the reaction [[Oleic Acid affects cellular triglyceride homeostasis] which results in increased abundance of Triglycerides], in Hep G2 Cells (PMID 24286368)
- dorsomorphin inhibits the reaction [the compound inhibits the reaction [[Oleic Acid affects cellular triglyceride homeostasis] which results in increased abundance of Triglycerides]], in Hep G2 Cells (PMID 24286368)
- the compound inhibits the reaction [[Oleic Acid affects cholesterol homeostasis] which results in increased abundance of Cholesterol], in Hep G2 Cells (PMID 24286368)
- dorsomorphin inhibits the reaction [the compound inhibits the reaction [[Oleic Acid affects cholesterol homeostasis] which results in increased abundance of Cholesterol]], in Hep G2 Cells (PMID 24286368)
- the compound inhibits the reaction [[[Lipopolysaccharides results in increased expression of PTGS2 protein] which results in increased cyclooxygenase pathway] which results in increased abundance of Dinoprostone], in HCT116 Cells (PMID 30269738)
- the compound results in increased cytokine production involved in immune response, in Leukocytes, Mononuclear, Cells, Cultured (PMID 19051361)
- [the compound results in decreased vascular endothelial growth factor production] inhibits the reaction [AGT protein results in increased cytokine production involved in inflammatory response], in Aorta, Myocytes, Smooth Muscle (PMID 36731150)
- the compound inhibits the reaction [[erastin affects glutathione metabolic process] which results in decreased abundance of Glutathione], in Kidney Tubules, Proximal, Cell Line, Transformed (PMID 38014886)
- the compound results in increased lipid catabolic process, in MCF-7 Cells (PMID 30529626)
- the compound results in increased lipid catabolic process, in Breast, Cell Line, Tumor (PMID 30529626)
- the compound inhibits the reaction [[erastin results in increased lipid oxidation] which results in increased abundance of Malondialdehyde], in Kidney Tubules, Proximal, Cell Line, Transformed (PMID 38014886)
- the compound results in increased necrotic cell death, in Brain, Cell Line, Tumor (PMID 39084503)
- the compound results in increased negative regulation of cell cycle, in HT29 Cells (PMID 23941773)
- the compound results in increased negative regulation of cell cycle G2/M phase transition, in Peripheral Nervous System, Cell Line, Tumor (PMID 33948356)
- Ammonium Chloride inhibits the reaction [the compound results in increased negative regulation of cell migration], in Brain, Tumor Cells, Cultured (PMID 28068557)
- calyculin A inhibits the reaction [the compound results in increased negative regulation of cell migration], in Brain, Tumor Cells, Cultured (PMID 28068557)
- Chloroquine inhibits the reaction [the compound results in increased negative regulation of cell migration], in Tongue, Epithelial Cells, Cell Line, Tumor (PMID 36299321)
- [the compound co-treated with apatinib] results in increased negative regulation of cell migration, in Lung, Cell Line, Tumor, A549 Cells (PMID 33014856)
- [the compound results in increased expression of CAV1 protein] which results in increased negative regulation of cell migration, in A549 Cells (PMID 28099944)
- the compound results in increased negative regulation of cell migration, in Tongue, Epithelial Cells, Cell Line, Tumor (PMID 36299321)
- the compound results in increased negative regulation of cell migration, in Nasopharynx, Cell Line, Tumor (PMID 34858524)
- the compound results in increased negative regulation of cell migration, in Pancreas, Tumor Cells, Cultured (PMID 32451092)
- the compound results in increased negative regulation of cell migration, in Brain, Tumor Cells, Cultured (PMID 28068557)
- [the compound results in increased positive regulation of autophagy] which results in increased negative regulation of cell migration, in Tongue, Epithelial Cells, Cell Line, Tumor (PMID 36299321)
- Okadaic Acid inhibits the reaction [the compound results in increased negative regulation of cell migration], in Brain, Tumor Cells, Cultured (PMID 28068557)
- Acetylcysteine inhibits the reaction [the compound results in increased negative regulation of cell population proliferation], in Neuroglia, Cell Line, Tumor (PMID 28987792)
- Acetylcysteine inhibits the reaction [the compound results in increased negative regulation of cell population proliferation], in Neurons, Cell Line, Tumor (PMID 28987792)
- Chloroquine promotes the reaction [the compound results in increased negative regulation of cell population proliferation], in Neuroglia, Cell Line, Tumor (PMID 28987792)
- Chloroquine promotes the reaction [the compound results in increased negative regulation of cell population proliferation], in Neurons, Cell Line, Tumor (PMID 28987792)
- [Cisplatin co-treated with the compound] results in increased negative regulation of cell population proliferation, in Lung, Cell Line, Tumor, A549 Cells (PMID 33520990)
- [the compound co-treated with apatinib] results in increased negative regulation of cell population proliferation, in Lung, Cell Line, Tumor, A549 Cells (PMID 33014856)
- the compound promotes the reaction [Cisplatin results in increased negative regulation of cell population proliferation], in Nasopharynx, Cell Line, Tumor (PMID 34858524)
- the compound results in increased negative regulation of cell population proliferation, in Neurons, Cell Line, Tumor (PMID 28987792)
- the compound results in increased negative regulation of cell population proliferation, in Neuroglia, Cell Line, Tumor (PMID 28987792)
- the compound results in increased negative regulation of cell population proliferation, in HEK293 Cells (PMID 28987792)
- the compound results in increased negative regulation of cell population proliferation, in Fibroblasts, Cell Line (PMID 28987792)
- the compound results in increased negative regulation of cell population proliferation, in Hep G2 Cells (PMID 28987792)
- the compound results in increased negative regulation of cell population proliferation, in Mesenchymal Stem Cells, Cell Line (PMID 36881089)
- the compound results in increased negative regulation of cell population proliferation, in Tongue, Epithelial Cells, Cell Line, Tumor (PMID 36299321)
- the compound results in increased negative regulation of cell population proliferation, in Nasopharynx, Cell Line, Tumor (PMID 34858524)
- the compound results in increased negative regulation of cell population proliferation, in Tongue, Tumor Cells, Cultured (PMID 32730909)
- the compound results in increased negative regulation of cell population proliferation, in Pancreas, Heterografts (PMID 32451092)
- the compound results in increased negative regulation of cell population proliferation, in Endometrium, Cells, Cultured (PMID 21196698)
- [the compound results in increased susceptibility to Cisplatin] which results in increased negative regulation of cell population proliferation, in Nasopharynx, Cell Line, Tumor (PMID 34858524)
- the compound results in increased negative regulation of cellular senescence, in Mesenchymal Stem Cells, Cell Line (PMID 36881089)
- [the compound co-treated with Cisplatin] results in increased negative regulation of glutathione biosynthetic process, in Lung, Cell Line, Tumor, A549 Cells (PMID 33520990)
- [[the compound co-treated with Cisplatin] results in increased negative regulation of glutathione biosynthetic process] which results in increased susceptibility to Cisplatin, in Lung, Cell Line, Tumor (PMID 33520990)
- the compound promotes the reaction [Cisplatin results in increased negative regulation of glutathione biosynthetic process], in Lung, Cell Line, Tumor, A549 Cells (PMID 33520990)
- the compound results in increased negative regulation of lipid biosynthetic process, in Hep G2 Cells (PMID 24286368)
- dorsomorphin inhibits the reaction [the compound results in increased negative regulation of lipid biosynthetic process], in Hep G2 Cells (PMID 24286368)
- the compound results in increased negative regulation of mRNA polyadenylation, in Embryo, Mammalian, Kidney, Cell Line (PMID 33184027)
- [the compound results in increased negative regulation of mRNA polyadenylation] which affects the metabolism of SP1 polyA tail, in Peripheral Nervous System, Cell Line, Tumor (PMID 33948356)
- [the compound results in increased negative regulation of mRNA polyadenylation] which affects the metabolism of TUBA1B polyA tail, in Peripheral Nervous System, Cell Line, Tumor (PMID 33948356)
- [the compound results in increased negative regulation of mRNA polyadenylation] which results in increased expression of MAPT protein, in Embryo, Mammalian, Kidney, Cell Line (PMID 33184027)
- ZC3H14 promotes the reaction [[the compound results in increased negative regulation of mRNA polyadenylation] which results in increased expression of MAPT protein], in Embryo, Mammalian, Kidney, Cell Line (PMID 33184027)
- the compound results in increased negative regulation of protein kinase B signaling, in Tongue, Epithelial Cells, Cell Line, Tumor (PMID 36299321)
- the compound results in increased negative regulation of protein kinase B signaling, in Lung, Cell Line, Tumor, A549 Cells (PMID 33520990)
- 2-(4-morpholinyl)-8-phenyl-4H-1-benzopyran-4-one promotes the reaction [the compound results in increased negative regulation of telomerase activity], in U937 Cells (PMID 25282637)
- 2-(4-morpholinyl)-8-phenyl-4H-1-benzopyran-4-one promotes the reaction [the compound results in increased negative regulation of telomerase activity], in THP-1 Cells (PMID 25282637)
- the compound results in increased negative regulation of telomerase activity, in U937 Cells (PMID 25282637)
- the compound results in increased negative regulation of telomerase activity, in THP-1 Cells (PMID 25282637)
- the compound results in increased negative regulation of translation, in HeLa Cells (PMID 19940154)
- Chloroquine inhibits the reaction [the compound results in increased negative regulation of wound healing], in Tongue, Epithelial Cells, Cell Line, Tumor (PMID 36299321)
- the compound results in increased negative regulation of wound healing, in Tongue, Epithelial Cells, Cell Line, Tumor (PMID 36299321)
- the compound results in increased positive regulation of apoptotic DNA fragmentation, in Breast, MDA-MB-231 Cells (PMID 21933677)
- 2-(4-morpholinyl)-8-phenyl-4H-1-benzopyran-4-one promotes the reaction [the compound results in increased positive regulation of apoptotic process], in THP-1 Cells (PMID 25282637)
- 2-(4-morpholinyl)-8-phenyl-4H-1-benzopyran-4-one promotes the reaction [the compound results in increased positive regulation of apoptotic process], in U937 Cells (PMID 25282637)
- Chloroquine promotes the reaction [the compound results in increased positive regulation of apoptotic process], in Neuroglia, Cell Line, Tumor (PMID 28987792)
- Chloroquine promotes the reaction [the compound results in increased positive regulation of apoptotic process], in Neurons, Cell Line, Tumor (PMID 28987792)
- [the compound co-treated with apatinib] results in increased positive regulation of apoptotic process, in Lung, Cell Line, Tumor, A549 Cells (PMID 33014856)
- the compound inhibits the reaction [AGT protein results in increased positive regulation of apoptotic process], in Aorta, Myocytes, Smooth Muscle (PMID 36731150)
- the compound results in increased positive regulation of apoptotic process, in Neuroglia, Cell Line, Tumor (PMID 28987792)
- the compound results in increased positive regulation of apoptotic process, in Neurons, Cell Line, Tumor (PMID 28987792)
- the compound results in increased positive regulation of apoptotic process, in Stomach, Cell Line, Tumor (PMID 35732609)
- the compound results in increased positive regulation of apoptotic process, in U937 Cells (PMID 25282637)
- the compound results in increased positive regulation of apoptotic process, in THP-1 Cells (PMID 25282637)
- the compound results in increased positive regulation of apoptotic process, in A549 Cells (PMID 28099944)
- the compound results in increased positive regulation of apoptotic process, in HT29 Cells (PMID 23941773)
- the compound results in increased positive regulation of apoptotic process, in Tongue, Tumor Cells, Cultured (PMID 32730909)
- the compound results in increased positive regulation of apoptotic process, in Tongue, Tumor Cells, Cultured, Heterografts (PMID 32730909)
- the compound results in increased positive regulation of apoptotic process, in Pancreas, Tumor Cells, Cultured (PMID 32451092)
- the compound results in increased positive regulation of apoptotic process, in Endometrium, Cells, Cultured (PMID 21196698)
- [Doxorubicin co-treated with the compound] results in increased positive regulation of apoptotic process, in Brain, Cell Line, Tumor (PMID 35186504)
- the compound results in increased positive regulation of autophagic cell death, in Breast, MCF-7 Cells (PMID 21933677)
- Chloroquine promotes the reaction [the compound results in increased positive regulation of autophagosome assembly], in Neuroglia, Cell Line, Tumor (PMID 28987792)
- Chloroquine promotes the reaction [the compound results in increased positive regulation of autophagosome assembly], in Neurons, Cell Line, Tumor (PMID 28987792)
- the compound results in increased positive regulation of autophagosome assembly, in Neuroglia, Cell Line, Tumor (PMID 28987792)
- the compound results in increased positive regulation of autophagosome assembly, in Neurons, Cell Line, Tumor (PMID 28987792)
- Chloroquine inhibits the reaction [the compound results in increased positive regulation of autophagy], in Tongue, Epithelial Cells, Cell Line, Tumor (PMID 36299321)
- the compound results in increased positive regulation of autophagy, in Mesenchymal Stem Cells, Cell Line (PMID 36881089)
- the compound results in increased positive regulation of autophagy, in Tongue, Epithelial Cells, Cell Line, Tumor (PMID 36299321)
- the compound inhibits the reaction [pyrrolidine dithiocarbamic acid inhibits the reaction [[Dexamethasone co-treated with ascorbate-2-phosphate co-treated with beta-glycerophosphoric acid] results in increased positive regulation of bone mineralization]], in Dental Pulp, Stem Cells (PMID 34575692)
- the compound results in increased positive regulation of CAMKK-AMPK signaling cascade, in Lung, Cell Line, Tumor, A549 Cells (PMID 33520990)
- the compound results in increased positive regulation of canonical Wnt signaling pathway, in Skin, Fibroblasts (PMID 34070360)
- BRCA1 protein inhibits the reaction [the compound results in increased positive regulation of cell death], in MCF-7 Cells (PMID 21607289)
- the compound results in increased positive regulation of cell death, in MCF-7 Cells (PMID 21607289)
- 4-methyl-N1-(3-phenylpropyl)benzene-1,2-diamine promotes the reaction [the compound results in decreased positive regulation of cell migration], in Liver, Cell Line, Tumor, Hep G2 Cells (PMID 31746344)
- the compound inhibits the reaction [Lipopolysaccharides results in increased positive regulation of cell migration], in HCT116 Cells (PMID 30269738)
- the compound inhibits the reaction [Tetradecanoylphorbol Acetate results in increased positive regulation of cell migration], in MCF-7 Cells (PMID 20043135)
- the compound inhibits the reaction [TNF protein results in increased positive regulation of cell migration], in Urinary Bladder, Tumor Cells, Cultured (PMID 20564512)
- the compound results in decreased positive regulation of cell migration, in Liver, Cell Line, Tumor, Hep G2 Cells (PMID 31746344)
- the compound results in increased positive regulation of cell migration, in Skin, Fibroblasts (PMID 34070360)
- [N-(2-(4-bromocinnamylamino)ethyl)-5-isoquinolinesulfonamide co-treated with the compound] inhibits the reaction [Lipopolysaccharides results in increased positive regulation of cell migration], in HCT116 Cells (PMID 30269738)
- the compound inhibits the reaction [TNF protein results in increased positive regulation of cell population proliferation], in Urinary Bladder, Tumor Cells, Cultured (PMID 20564512)
- the compound inhibits the reaction [[AGT protein results in increased positive regulation of cellular response to oxidative stress] which results in increased abundance of Reactive Oxygen Species], in Aorta, Myocytes, Smooth Muscle (PMID 36731150)
- [the compound co-treated with 4-methyl-N1-(3-phenylpropyl)benzene-1,2-diamine] inhibits the reaction [CXCL12 protein results in increased positive regulation of chemotaxis], in Liver, Cell Line, Tumor, Hep G2 Cells (PMID 31746344)
- the compound results in increased positive regulation of fatty acid oxidation, in Hep G2 Cells (PMID 24286368)
- dorsomorphin inhibits the reaction [the compound results in increased positive regulation of fatty acid oxidation], in Hep G2 Cells (PMID 24286368)
- the compound results in increased positive regulation of fibroblast growth factor production, in Skin, Fibroblasts (PMID 34070360)
- [the compound co-treated with apatinib] results in increased positive regulation of G0 to G1 transition, in Lung, Cell Line, Tumor, A549 Cells (PMID 33014856)
- the compound results in increased positive regulation of intrinsic apoptotic signaling pathway, in Breast, MDA-MB-231 Cells (PMID 21933677)
- the compound results in increased positive regulation of mitochondrial membrane potential, in Skin, Fibroblasts (PMID 34070360)
- Acetylcysteine inhibits the reaction [the compound results in increased positive regulation of reactive oxygen species biosynthetic process], in Neuroglia, Cell Line, Tumor (PMID 28987792)
- Acetylcysteine inhibits the reaction [the compound results in increased positive regulation of reactive oxygen species biosynthetic process], in Neurons, Cell Line, Tumor (PMID 28987792)
- the compound inhibits the reaction [[AGT protein results in increased positive regulation of reactive oxygen species biosynthetic process] which results in increased abundance of Reactive Oxygen Species], in Aorta, Myocytes, Smooth Muscle (PMID 36731150)
- the compound inhibits the reaction [Hydrogen Peroxide results in increased positive regulation of reactive oxygen species biosynthetic process], in Submandibular Gland, Cell Line (PMID 32714076)
- the compound results in increased positive regulation of reactive oxygen species biosynthetic process, in Neuroglia, Cell Line, Tumor (PMID 28987792)
- the compound results in increased positive regulation of reactive oxygen species biosynthetic process, in Neurons, Cell Line, Tumor (PMID 28987792)
- the compound results in increased positive regulation of reactive oxygen species biosynthetic process, in HT29 Cells (PMID 23941773)
- the compound results in increased positive regulation of reactive oxygen species biosynthetic process, in Tongue, Tumor Cells, Cultured (PMID 32730909)
- the compound results in increased positive regulation of reactive oxygen species biosynthetic process, in Mouth Mucosa, Keratinocytes, Cells, Cultured (PMID 32730909)
- the compound results in increased positive regulation of release of cytochrome c from mitochondria, in Breast, MDA-MB-231 Cells, Mitochondria (PMID 21933677)
- [Cisplatin co-treated with the compound] affects regulation of cell cycle, in Lung, Cell Line, Tumor, A549 Cells (PMID 33520990)
- the compound affects regulation of cell cycle, in Pancreas, Tumor Cells, Cultured (PMID 32451092)
- the compound results in decreased syncytium formation, in Embryo, Mammalian, Kidney, Cell Line (PMID 36558177)
- the compound affects T cell activation, in Leukocytes, Mononuclear, T-Lymphocytes, Cells, Cultured (PMID 12398919)
- the compound results in decreased wound healing, spreading of cells, in Brain, Cell Line, Tumor (PMID 39084503)

Compound: cordycepin (MeSH C058120)
